The AT1 and LOX-1 Interaction dynamics in renal cells
Oxidized low-density lipoprotein potentiates angiotensin II-induced Gq activation through the AT1-LOX1 receptor complex. Jittoku Ihara, et al. eLife. 2025 Mar 25;13(NA). PMC11936421, F10

This schematic summary illustrates the predicted structure-activation relationship of the AT1 receptor within the LOX-1-AT1 complex in renal component cells. This highlights how the simultaneous binding of angiotensin II (Ang II) to AT1 and oxidized low-density lipoprotein (oxLDL) to LOX-1 induces conformational changes in AT1. These changes were more pronounced than those triggered by the individual ligands. Such structural alterations have been proposed to amplify G protein αq subunit (Gq) signaling pathway activation, subsequently leading to renal damage

Automatic matches of the figure's words to Homo sapiens gene names (unchecked): GNAQ, GNA11, GNA14, GNA15, ANGPT2, VPS51, GNAO1, GNAI1, GNAI2, GNAI3, GNAT1, GNAT2, GNAT3, GNAZ, AGTR1, ATM, SLC33A1, PGR-AS1, OLR1
